Organism: Synechococcus sp. (strain ATCC 27144 / PCC 6301 / SAUG 1402/1) (Anacystis nidulans)

Sub-pathway: D-fructose 6-phosphate from N-acetylneuraminate
Step 3 of 5: N-acetylmannosamine-6-phosphate 2-epimerase, gene nanE (syc1640_d), UniProt Q5N1J0, EC 5.1.3.9
  an N-acyl-D-mannosamine 6-phosphate => an N-acyl-D-glucosamine 6-phosphate [RHEA:23932]
  aldehydo-N-acetyl-D-mannosamine 6-phosphate => N-acetyl-D-glucosamine 6-phosphate [RHEA:25257]
  Evidence for the pathway: by sequence model

Pathway: N-acetylneuraminate degradation (amino-sugar metabolism) in Synechococcus sp. (strain ATCC 27144 / PCC 6301 / SAUG 1402/1) (Anacystis nidulans).
